Neurotrophin-3-p75 complex

Organism: Homo sapiens

Subunits
Tumor necrosis factor receptor superfamily member 16 (NGFR, UniProt P08138). Plays a role in the regulation of the translocation of GLUT4 to the cell surface in adipocytes and skeletal muscle cells in response to insulin, probably by regulating RAB31 activity, and thereby contributes to the regulation of insulin-dependent glucose uptake (By similarity). Low affinity receptor which can bind to NGF, BDNF, NT-3, and NT-4. Can mediate cell survival as well as cell death of neural cells. Necessary for the circadian oscillation of the clock genes ARNTL/BMAL1, PER1, PER2 and NR1D1 in the suprachiasmatic nucleus (SCN) of the brain and in liver and of the genes involved in glucose and lipid metabolism in the liver.
Neurotrophin-3 (NTF3, UniProt P20783). Seems to promote the survival of visceral and proprioceptive sensory neurons.